C1RL (Homo sapiens): relations recorded in Comparative Toxicogenomics Database
Gene-to-gene relations here were derived automatically, often by joining two papers through a shared chemical. They need not mean that one gene acts on the other.

C1RL has its expression controlled by TGFB1 [PMID 30165855].
C1RL is affected by 1-nitropyrene [PMID 19041380]; 17beta-estradiol [PMID 30165855]; 2,3,7,8-tetrachlorodibenzodioxine [PMID 20106945, 21632981, 33387578]; 4,4'-sulfonyldiphenol [PMID 31601247]; 5-aza-2'-deoxycytidine [PMID 19194470]; N(alpha)-methyl-L-tryptophan [PMID 31054353]; acrylamide [PMID 32763439]; aflatoxin B1 [PMID 22100608, 27153756]; all-trans-retinoic acid [PMID 33167477]; benzo[a]pyrene [PMID 20064835, 27901495]; butanal [PMID 26079696]; carbamazepine [PMID 25979313]; cisplatin [PMID 27392435]; cobalt dichloride [PMID 19376846]; copper(II) sulfate [PMID 19549813]; cyclosporin A [PMID 20106945, 25562108, 27989131]; ethyl methanesulfonate [PMID 23649840]; methyl methanesulfonate [PMID 23649840]; methylmercury chloride [PMID 28001369]; paracetamol [PMID 29067470, 33387578]; silicon dioxide [PMID 25895662]; thimerosal [PMID 27188386]; trichostatin A [PMID 24935251]; urethane [PMID 28818685]; valproic acid [PMID 17292431, 23179753, 24935251, 25979313, 28001369, 29154799].